A lipid-related gene of Homo sapiens (LIPID MAPS Proteome Database).

EC Number: 3.1.3.4
Summary: The protein encoded by this gene is a member of the phosphatidic acid phosphatase (PAP) family. PAPs convert phosphatidic acid to diacylglycerol, and function in synthesis of glycerolipids and in phospholipase D-mediated signal transduction. This enzyme is an integral membrane glycoprotein that plays a role in the hydrolysis and uptake of lipids from extracellular space. Alternate splicing results in multiple transcript variants of this gene. [provided by RefSeq, May 2013]
Catalytic Activity: A 1,2-diacylglycerol 3-phosphate + H(2)O = a 1,2-diacyl-sn-glycerol + phosphate.
Enzyme Regulation: Inhibited by sphingosine, zinc ions and propanolol. Not inhibited by N-ethylmaleimide treatment.
Function: Broad-specificity phosphohydrolase that dephosphorylates exogenous bioactive glycerolipids and sphingolipids. Catalyzes the conversion of phosphatidic acid (PA) to diacylglycerol (DG). Pivotal regulator of lysophosphatidic acid (LPA) signaling in the cardiovascular system. Major enzyme responsible of dephosphorylating LPA in platelets, which terminates signaling actions of LPA. May control circulating, and possibly also regulate localized, LPA levels resulting from platelet activation. It has little activity towards ceramide-1-phosphate (C-1-P) and sphingosine-1-phosphate (S-1-P). The relative catalytic efficiency is LPA > PA > S-1-P > C-1-P. It's down-regulation may contribute to the development of colon adenocarcinoma.
Induction: By androgens.
Ptm: N-glycosylated. Contains high-mannose oligosaccharides.
Similarity: Belongs to the PA-phosphatase related phosphoesterase family.
Subcellular Location: Cell membrane; Multi-pass membrane protein.
Subunit: Homodimer.
Tissue Specificity: Ubiquitously expressed with highest expression found in prostate. Isoform 1 is predominant in kidney, lung, placenta and liver. Isoform 2 is predominant in heart and pancreas. Found to be down-regulated in colon adenocarcinomas.
KEGG pathways: Fat digestion and absorption; Fc gamma R-mediated phagocytosis
Reactome pathways: Sphingolipid de novo biosynthesis
GO function: phosphatidate phosphatase activity (IDA)
GO process: androgen receptor signaling pathway (NAS); germ cell migration (TAS); intracellular steroid hormone receptor signaling pathway (TAS); lipid metabolic process (NAS); negative regulation of cell proliferation (NAS); phospholipid dephosphorylation (TAS); protein dephosphorylation (IEA); protein kinase C-activating G-protein coupled receptor signaling pathway (TAS); regulation of lipid metabolic process (NAS); small molecule metabolic process (TAS); sphingolipid biosynthetic process (TAS); sphingolipid metabolic process (TAS)
GO component: extracellular vesicular exosome (IDA); integral component of plasma membrane (NAS); membrane (IDA); plasma membrane (TAS)
Domains: Lipid phosphate phosphohydrolase 1; Phosphatidic acid phosphatase type 2/haloperoxidase

The entry described above is PPAP2A, phosphatidic acid phosphatase type 2A (Homo sapiens).